diaminobutene
Sus scrofa, Comparative Toxicogenomics Database, MeSH C021006

Diaminobutene results in decreased activity of protein:
- AOC1 (PMID 7492592)
